ARHGEF4 (Rho guanine nucleotide exchange factor (GEF) 4)
Signalling relations curated in SPIKE. Organism: Homo sapiens.

- Member of: ARHGEFs (family)
- Interacts with: HLA-B (Y2H) [PMID 20936779]; RAC1 (Y2H) [PMID 20936779]